MNXR186339: trimethylsulfonium--tetrahydrofolate N-methyltransferase

Reaction: a tetrahydrofolate + trimethylsulfonium = dimethyl sulfide
Not balanced or not checked.
EC numbers: 2.1.1.19 (trimethylsulfonium--tetrahydrofolate N-methyltransferase)

The same reaction in each source database:
- ModelSEED rxn45507: Trimethylsulfonium + THF-GLU-N = H+ + Methyl sulfide
